Polycyclic aromatic hydrocarbon degradation in Zea mays
Subsystem of Published model iRS1563, a genome-scale metabolic model of Zea mays. It holds 9 reactions and 51 genes.
The model file names no subsystems; reactions are grouped by the subsystem or pathway that their identifiers have in BiGG, VMH, KEGG or MetaCyc, so a group may be only a fragment of its pathway.

1. rxn03712 (R05412_c)
   Oxygen + 1,2-Dihydroxyfluorene ⇌ H+ + 2-Hydroxy-4-(2-oxo-1,3-dihydro-2H-inden-1-ylidene)but-2-enoic acid  (cytoplasm)
   Genes: AC203966.5_FG005 [AC203966_DOT_5_FG005] or AC203966.5_FG005 [AC203966_DOT_5_FG005] or AC203966.5_FG005 [AC203966_DOT_5_FG005]

2. rxn03920 (R05648_c)
   H2O + cis-4-(1'-Hydroxynaphth-2'-yl)-2-oxobut-3-enoate → Pyruvate + 1-Hydroxy-2-naphthaldehyde  (cytoplasm)
   Genes: LOC541855 [GRMZM2G046191] or (GRMZM2G016592 and (LOC732842 [GRMZM2G169593] and LOC732803 [GRMZM2G005024])) or LOC109623449 [GRMZM2G054465]

3. rxn03921 (R05649_c)
   H2O + NAD+ + 1-Hydroxy-2-naphthaldehyde ⇌ NADH + 2 H+ + 1-Hydroxy-2-naphthoate  (cytoplasm)
   Genes: (LOC100501810 [GRMZM2G062151] or AC209987.4_FG002 [AC209987_DOT_4_FG002] or LOC103635008 [GRMZM2G075161] or LOC100194166 [GRMZM2G159353] or LOC100194166 [GRMZM2G159353] or LOC103636404 [GRMZM2G470442] or LOC103635008 [GRMZM2G075161] or LOC100384722 [GRMZM2G143235] or LOC100194166 [GRMZM2G159353] or LOC100194166 [GRMZM2G159353] or LOC100194166 [GRMZM2G159353] or LOC100194166 [GRMZM2G159353] or LOC100194166 [GRMZM2G159353] or LOC100194166 [GRMZM2G159353] or LOC100194166 [GRMZM2G159353] or LOC100194166 [GRMZM2G159353] or LOC100194166 [GRMZM2G159353] or LOC100194166 [GRMZM2G159353] or LOC100194166 [GRMZM2G159353] or LOC100194166 [GRMZM2G159353] or LOC100194166 [GRMZM2G159353] or LOC100194166 [GRMZM2G159353] or LOC100194166 [GRMZM2G159353] or LOC100193331 [GRMZM2G103773] or LOC100194166 [GRMZM2G159353] or LOC100281654 [GRMZM2G140915] or LOC100194166 [GRMZM2G159353] or LOC100194166 [GRMZM2G159353] or LOC100194166 [GRMZM2G159353] or GRMZM2G058925 or LOC100280087 [GRMZM2G015542] or LOC103635008 [GRMZM2G075161] or LOC103638801 [GRMZM2G013956] or LOC103638801 [GRMZM2G013956] or LOC103632819 [GRMZM2G431288] or GRMZM2G013357 or GRMZM2G013357 or GRMZM2G013357 or GRMZM2G013357 or GRMZM2G013357 or GRMZM2G013357 or GRMZM2G013357 or GRMZM2G013357 or GRMZM2G013357 or LOC100193602 [GRMZM2G057086] or LOC100193602 [GRMZM2G057086] or LOC100272666 [GRMZM2G012391] or LOC100126887 [GRMZM2G167986] or LOC100501739 [GRMZM2G013082] or LOC103635008 [GRMZM2G075161] or LOC103635008 [GRMZM2G075161] or LOC100194166 [GRMZM2G159353] or LOC100194166 [GRMZM2G159353] or LOC100194166 [GRMZM2G159353] or LOC100194166 [GRMZM2G159353] or GRMZM2G013357 or LOC100193331 [GRMZM2G103773] or LOC103635008 [GRMZM2G075161] or LOC100273063 [GRMZM2G070109] or GRMZM2G013357 or LOC100194166 [GRMZM2G159353] or LOC100273463 [GRMZM2G350020]) or AC205536.3_FG003 [AC205536_DOT_3_FG003] or LOC100191305 [GRMZM2G004161] or LOC103646156 [GRMZM2G078373] or AC210173.4_FG005 [AC210173_DOT_4_FG005] or LOC100384722 [GRMZM2G143235] or LOC100193331 [GRMZM2G103773] or GRMZM2G012966

4. rxn06948 (R05657_c)
   Methyl-acceptor + 1-Phenanthrol → Methyl group acceptor + 1-Methoxyphenanthrene  (cytoplasm)
   Genes: GRMZM2G016592 and LOC732842 [GRMZM2G169593]

5. rxn11686 (R07687_c)
   Oxygen + Anthracene → Anthracene-9,10-dihydrodiol  (cytoplasm)
   Genes: LOC100282748 [GRMZM2G130440]

6. rxn07502 (R07688_c)
   Anthracene-9,10-dihydrodiol → 9,10-Dihydroxyanthracene  (cytoplasm)
   Genes: LOC100384368 [GRMZM2G050984]

7. rxn07515 (R07701_c)
   Oxygen + 1,2-Anthracenediol ⇌ H+ + 4-(3-Hydroxy-2-naphthyl)-2-oxobut-3-enoic acid  (cytoplasm)
   Genes: LOC100283066 [GRMZM2G175423]

8. rxn07611 (R07804_c)
   (+)-(3S,4R)-cis-3,4-Dihydroxy-3,4-dihydrofluorene → 3,4-Dihydroxyfluorene  (cytoplasm)
   Genes: LOC100285661 [GRMZM2G014136] or LOC100285661 [GRMZM2G014136] or LOC100382424 [GRMZM2G052389] or LOC100282107 [GRMZM2G002959] or LOC100382424 [GRMZM2G052389] or LOC103652794 [GRMZM2G099666] or LOC100502333 [GRMZM2G001297]

9. rxn03710 (R05410_c)
   Oxygen + 3,4-Dihydroxyfluorene ⇌ H+ + 2-Hydroxy-4-(1-oxo-1,3-dihydro-2H-inden-2-ylidene)-but-2-enoic acid  (cytoplasm)
   Genes: LOC100280338 [GRMZM2G430680] or LOC103651634 [GRMZM2G021422] or LOC103627780 [GRMZM2G404762] or LOC103627780 [GRMZM2G404762] or LOC100282615 [GRMZM2G051262] or GRMZM2G068378 or LOC100282635 [GRMZM2G068710] or LOC103627780 [GRMZM2G404762] or LOC100280338 [GRMZM2G430680] or LOC103627780 [GRMZM2G404762] or LOC103627780 [GRMZM2G404762] or LOC103627568 [GRMZM2G075265] or LOC100382408 [GRMZM2G130046] or LOC100382408 [GRMZM2G130046] or LOC100192061 [GRMZM2G100652] or LOC100384825 [GRMZM2G056036] or LOC100192477 [GRMZM2G000937] or LOC100193858 [GRMZM2G048762] or LOC100278369 [GRMZM2G023884]